2-sulfinoacetaldehyde + H2O = acetaldehyde + sulfite + H(+)
Rhea reaction RHEA:58060

Participants:
- 2-sulfinoacetaldehyde [2-sulfinoacetaldehyde(1−)]: CHEBI:142501; formula C2H3O3S, charge -1; SMILES O=CCS(=O)[O-]
- H2O [water]: CHEBI:15377; formula H2O, charge 0; SMILES O
- acetaldehyde: CHEBI:15343; formula C2H4O, charge 0; SMILES CC=O
- sulfite: CHEBI:17359; formula O3S, charge -2; SMILES O=S([O-])[O-]
- H(+) [hydron]: CHEBI:15378; formula H, charge 1; SMILES [H+]
Reaction SMILES (left to right): [H]C(=O)CS(=O)[O-].[H]O[H]>>[H]C(C)=O.O=S([O-])[O-].[H+]
Status: approved, chemically balanced.
Cross-references: MetaCyc RXN-14908
Comment: This reaction can occur spontaneousely.

Literature: PMID:23603744
